Reaction: UDP-4-dehydro-6-deoxy-alpha-D-glucose = UDP-4-dehydro-beta-L-rhamnose
Mass and charge balanced.
Compounds:
- UDP-4-dehydro-6-deoxy-alpha-D-glucose (MNXM1371495; chebi:85329), C15H20N2O16P2, charge -2, SMILES C[C@H]1O[C@H](OP(=O)([O-])OP(=O)([O-])OC[C@H]2O[C@@H](N3C=CC(=O)NC3=O)[C@H](O)[C@@H]2O)[C@H](O)[C@@H](O)C1=O
- UDP-4-dehydro-beta-L-rhamnose (MNXM731133; chebi:141069), C15H20N2O16P2, charge -2, SMILES C[C@@H]1O[C@H](OP(=O)([O-])OP(=O)([O-])OC[C@H]2O[C@@H](N3C=CC(=O)NC3=O)[C@H](O)[C@@H]2O)[C@H](O)[C@H](O)C1=O

The same reaction in each source database:
- KEGG: UDP-4-dehydro-6-deoxy-D-glucose <=> UDP-4-keto-rhamnose
- MetaCyc: UDP-4-dehydro-6-deoxy-alpha-D-glucose <=> UDP-4-dehydro-beta-L-rhamnose
- Rhea: UDP-4-dehydro-6-deoxy-alpha-D-glucose = UDP-4-dehydro-beta-L-rhamnose
- ModelSEED: UDP-4-oxo-6-deoxy-D-glucose = UDP-4-keto-rhamnose

Names: UDP-4-dehydro-6-deoxy-glucose 3,5-epimerase; R08704
EC numbers: 1.1.1.-; 5.1.3; 5.1.3.-
Source identifiers: KEGG R08704, MetaCyc RXN-18332, Rhea 56888, ModelSEED rxn14370
MetaNetX MNXR150391
